LGK974
Mus musculus, Comparative Toxicogenomics Database, MeSH C586458

LGK974 results in decreased expression of mRNA:
- Acta2, Col1a1, Tgfb1, Wnt1, Wnt10a, Wnt10b, Wnt3a, Wnt6 (PMID 39647516)

LGK974 results in decreased expression of protein:
- Acta2, Col1a1, Fn1 (PMID 39647516)
